Biosynthetic pathway of animal and plant sterols
Squalene: More than a Step toward Sterols. Marco Micera, et al. Antioxidants (Basel). 2020 Aug;9(8):688. PMC7464659, Figure 1

Biosynthetic pathway of animal and plant sterols. Squalene is synthesized from two units of farnesyl diphosphate by squalene synthase and then converted in 2,3-epoxysqualene, the precursor of animal and plant sterols. The animal sterols cholesterol and ergosterol originate from lanosterol, while the plant sterols, stigmasterol, β-sitosterol, campesterol and fucosterol, originate from cycloartenol.
